Pathway figure: Protein–protein interaction network of the differentially expressed proteins between IH-exposed HUVECs treated with or without estradiol (E2)
Paper: Activation of ATM-c-IAP1 Pathway Mediates the Protective Effects of Estradiol in Human Vascular Endothelial Cells Exposed to Intermittent Hypoxia. Ying Ni Lin, et al. Nat Sci Sleep. 2019;11:357-366. PMC6886551, F4
Possible Homo sapiens genes, matched automatically to the figure's text: BRAT1, TXNL4A, CSTF1, USP34, PTPN11, ATM, ASNS, SRRM1, BRD3, MTOR, GPT2, HDAC2, MEAF6, DNMT1, COQ9, TRIAP1, WDR26, PRPSAP1, RPS6KA1, MRPL45, SH3GL1, NDUFAF4, TOP2B, TFB2M, DAG1, MRPL47, EHMT1, RPRD2, NUDT19, LACTB, NOC4L, RPRD1B, ARL1, AK1, RBM28, SAMM50

Caption: Protein–protein interaction network of the differentially expressed proteins between IH-exposed HUVECs treated with or without estradiol (E2). The protein–protein interaction network exhibited hubs containing proteins related to cellular stress response including ataxia telangiectasia mutated (ATM), DNA topoisomerase IIb (TOP2B), mammalian target of rapamycin (mTOR) and histone-lysine N-methyltransferase (EHMT1). The color and size of the nodes were set proportionally to the node degree by Cytoscape. The higher was the node degree, the larger was the size and brighter was the color of the node.
